CUL1-ROC1-SKP1 (CUL1-ROC1-SKP1- (f-box protein) ubiquitin ligase)
Signalling relations curated in SPIKE. Organism: Homo sapiens.

Complex with members: